D-galactonate degradation in Escherichia coli O45:K1 (strain S88 / ExPEC)

Class: Carbohydrate acid metabolism

Sub-pathway: D-glyceraldehyde 3-phosphate and pyruvate from D-galactonate
Step 1 of 3: D-galactonate dehydratase, gene dgoD (ECS88_4115), UniProt B7MGB3, EC 4.2.1.6
  D-galactonate = 2-dehydro-3-deoxy-D-galactonate + H2O [RHEA:18649]
  Cofactors: Mg(2+)
  Evidence for the pathway: by sequence model
